Pathway: menaquinone biosynthesis
Organism: Campylobacter jejuni subsp. jejuni serotype O:23/36 (strain 81-176)

Class: Quinol/quinone metabolism

Member: Chorismate dehydratase, gene mqnA (CJJ81176_1302), UniProt A1W0R9, EC 4.2.1.151
  chorismate = 3-[(1-carboxyvinyl)-oxy]benzoate + H2O [RHEA:40051]
  Evidence for the pathway: experimental (PMID:21489995)

Sub-pathway: menaquinol from 1,4-dihydroxy-2-naphthoate
Step 2 of 2: Ubiquinone/menaquinone biosynthesis C-methyltransferase UbiE, gene ubiE (CJJ81176_0346), UniProt A1VY43, EC 2.1.1.163, 2.1.1.201
  a 2-demethylmenaquinol + S-adenosyl-L-methionine = a menaquinol + S-adenosyl-L-homocysteine + H(+) [RHEA:42640]
  a 2-methoxy-6-(all-trans-polyprenyl)benzene-1,4-diol + S-adenosyl-L-methionine = a 5-methoxy-2-methyl-3-(all-trans-polyprenyl)benzene-1,4-diol + S-adenosyl-L-homocysteine + H(+) [RHEA:28286]
  Function: Methyltransferase required for the conversion of demethylmenaquinol (DMKH2) to menaquinol (MKH2) and the conversion of 2-polyprenyl-6-methoxy-1,4-benzoquinol (DDMQH2) to 2-polyprenyl-3-methyl-6-methoxy-1,4-benzoquinol (DMQH2).
  Evidence for the pathway: by sequence model
